Nfe2l2: innate immunity interactions
Curated in InnateDB. Organism: Mus musculus.

- Complex of 3 interactors (physical association). anti tag coimmunoprecipitation, epithelial cell, embryonic kidney cell line, PMID 24011591
- Marco interacts with Nfe2l2 (transcriptional regulation; Marco dna). chromatin immunoprecipitation assay, macrophage, PMID 21490276
- Nfe2l2 interacts with Gria1 (physical association; Gria1 dna). electrophoretic mobility supershift assay, neuroblast, neuroblastoma cell line, PMID 25245478
- Nfe2l2 interacts with Gria2 (physical association; Gria2 dna). electrophoretic mobility supershift assay, neuroblast, neuroblastoma cell line, PMID 25245478; chromatin immunoprecipitation assay, neuroblast, neuroblastoma cell line, PMID 25245478